MNXR121923: RXN-7247.c

Reaction: 1D-myo-inositol 1,2,3,5,6-pentakisphosphate + H2O = 1D-myo-inositol 1,2,3,6-tetrakisphosphate + phosphate
Mass and charge balanced.
Compounds:
- 1D-myo-inositol 1,2,3,5,6-pentakisphosphate (MNXM733902; chebi:58747), C6H7O21P5, charge -10, SMILES O=P([O-])([O-])O[C@@H]1[C@H](OP(=O)([O-])[O-])[C@H](OP(=O)([O-])[O-])[C@@H](O)[C@H](OP(=O)([O-])[O-])[C@H]1OP(=O)([O-])[O-]
- H2O (WATER; mnx:WATER), H2O, charge 0, SMILES [H]O[H]
- 1D-myo-inositol 1,2,3,6-tetrakisphosphate (MNXM8503; chebi:195534), C6H8O18P4, charge -8, SMILES O=P([O-])([O-])O[C@@H]1[C@H](OP(=O)([O-])[O-])[C@H](OP(=O)([O-])[O-])[C@@H](O)[C@H](O)[C@H]1OP(=O)([O-])[O-]
- phosphate (MNXM9; chebi:43474), HO4P, charge -2, SMILES [H]OP(=O)([O-])[O-]
EC numbers: 3.1.3.62 (multiple inositol-polyphosphate phosphatase)

The same reaction in each source database:
- MetaCyc RXN-7247: D-myo-inositol (1,2,3,5,6) pentakisphosphate + H2O => D-myo-inositol (1,2,3,6) tetrakisphosphate + phosphate
- Rhea 77111: 1D-myo-inositol 1,2,3,5,6-pentakisphosphate + H2O = 1D-myo-inositol 1,2,3,6-tetrakisphosphate + phosphate
- ModelSEED rxn24271 (RXN-7247.c): H2O + 1D-myo-inositol (1,2,3,5,6) pentakisphosphate = Phosphate + 1D-myo-inositol (1,2,3,6) tetrakisphosphate
- ModelSEED rxn32928 (RXN-7247; rxn1243_v): H2O + 1D-myo-inositol (1,2,3,5,6) pentakisphosphate = Phosphate + 1D-myo-inositol (1,2,3,6) tetrakisphosphate
- ModelSEED rxn32929 (RXN-7247; rxn1243_p): H2O + 1D-myo-inositol (1,2,3,5,6) pentakisphosphate = Phosphate + 1D-myo-inositol (1,2,3,6) tetrakisphosphate
